1-tetradecanoyl-2-(9Z,12Z-octadecadienoyl)-sn-glycero-3-phosphocholine (cpd41488) in ModelSEED biochemistry

formula C40H76NO8P, charge 0; SMILES CCCCC/C=C\C/C=C\CCCCCCCC(=O)O[C@H](COC(=O)CCCCCCCCCCCCC)COP(=O)([O-])OCC[N+](C)(C)C; InChIKey IWXJKHSPEQSQMD-GMGFYYQASA-N

Synonyms: (2R)-2-{[(9Z,12Z)-octadeca-9,12-dienoyl]oxy}-3-(tetradecanoyloxy)propyl 2-(trimethylazaniumyl)ethyl phosphate; 1-Myristoyl-2-linoleoyl-sn-glycero-3-phosphocholine; GPCho(14:0/18:2); GPCho(14:0/18:2n6); GPCho(14:0/18:2w6); PC(14:0/18:2(9Z,12Z)); PC(14:0/18:2); PC(14:0/18:2n6)

ChEBI 86094

Formed in:
- 1,2-(9Z,12Z-octadecadienoyl)-sn-glycero-3-phosphocholine + 1-14:0-2-lysophosphatidylcholine <=> 1-Linoleoylglycerophosphocholine + 1-tetradecanoyl-2-(9Z,12Z-octadecadienoyl)-sn-glycero-3-phosphocholine (rxn56315)
- 1-14:0-2-lysophosphatidylcholine + 1',3'-bis-[1,2-di-(9Z,12Z-octadecadienoyl)-sn-glycero-3-phospho]-glycerol <=> 1'-[1,2-di-(9Z,12Z-octadecadienoyl)-sn-glycero-3-phospho]-3'-[1-(9Z,12Z-octadecadienoyl)-sn-glycero-3-phospho]-glycerol + 1-tetradecanoyl-2-(9Z,12Z-octadecadienoyl)-sn-glycero-3-phosphocholine (rxn56327)
- 1,2-(9Z,12Z-octadecadienoyl)-sn-glycero-3-phosphoethanolamine + 1-14:0-2-lysophosphatidylcholine <=> 1-(9Z,12Z-octadecadienoyl)-sn-glycero-3-phosphoethanolamine + 1-tetradecanoyl-2-(9Z,12Z-octadecadienoyl)-sn-glycero-3-phosphocholine (rxn56351)
Consumed in:
- H2O + 1-tetradecanoyl-2-(9Z,12Z-octadecadienoyl)-sn-glycero-3-phosphocholine => H+ + Myristic acid + 2-(9Z,12Z-octadecadienoyl)-sn-glycero-3-phosphocholine (rxn53691)
- H2O + 1-tetradecanoyl-2-(9Z,12Z-octadecadienoyl)-sn-glycero-3-phosphocholine => H+ + Linoleate + 1-14:0-2-lysophosphatidylcholine (rxn53692)